Pathway: L-proline biosynthesis
Organism: Escherichia coli (strain ATCC 8739 / DSM 1576 / NBRC 3972 / NCIMB 8545 / WDCM 00012 / Crooks)

Class: Amino-acid biosynthesis

Sub-pathway: L-glutamate 5-semialdehyde from L-glutamate
Step 1 of 2: Glutamate 5-kinase, gene proB (EcolC_3339), UniProt B1J0Z2, EC 2.7.2.11
  L-glutamate + ATP = L-glutamyl 5-phosphate + ADP [RHEA:14877]
  Location: Cytoplasm
  Function: Catalyzes the transfer of a phosphate group to glutamate to form L-glutamate 5-phosphate.
  Evidence for the pathway: by sequence model
Step 2 of 2: Gamma-glutamyl phosphate reductase, gene proA (EcolC_3338), UniProt B1J0Z1, EC 1.2.1.41
  L-glutamate 5-semialdehyde + phosphate + NADP(+) = L-glutamyl 5-phosphate + NADPH + H(+) [RHEA:19541]
  Location: Cytoplasm
  Evidence for the pathway: by sequence model
